Inositol phosphate metabolism in an organism that the file does not name
Subsystem of OptFlux repository model iTT548, a genome-scale metabolic model of an organism that the file does not name. It holds 2 reactions and 1 gene.

reaction | equation | compartment | EC | gene rule | PMID
R380: 1D-myo-Inositol 4-phosphate phosphohydrolase | D-Glucose 6-phosphate => 1D-myo-Inositol 3-phosphate | cytoplasm | 5.5.1.4 | - | -
R381: 1D-myo-Inositol 3-phosphate phosphohydrolase | Water + 1D-myo-Inositol 3-phosphate => Orthophosphate + D-myo-Inositol | cytoplasm | 3.1.3.25 | TTC1928 | -